# transcription initiation protein SPT3
KEGG ortholog K11313
Symbol: SUPT3H, SPT3

Pathways:
- Transcriptional misregulation in cancer (map05202)

Genes in model organisms:
- Homo sapiens (human): SUPT3H
- Mus musculus (house mouse): Supt3
- Drosophila melanogaster (fruit fly): Spt3
- Saccharomyces cerevisiae (budding yeast): SPT3
- Rattus norvegicus (rat): Supt3h
- Schizosaccharomyces pombe (fission yeast): spt3
